# Nandrolone decanoate
KEGG compound C08154

## Properties
* Formula: C28H44O3
* Exact mass: 428.3290
* Mol weight: 428.65

## Comment
* Same as: D00955

## Cross-references
* CAS: 360-70-3
* PubChem: 10354
* ChEBI: 7467
* NIKKAJI: J5.698G
